Text mining of the figure suggests these Homo sapiens genes: COX4I2, COX5B, COX7A1, COX8C, COX10, COX7A2, COX4I1, COX6A2, COX6B2, COX15, COX8A, COX6B1, IK, SLC48A1, COX11, COX17, COX7B, COX6A1, COX5A, COX7B2

Caption: C. elegans lacks the entire heme biosynthetic pathway and acquires heme in toto for incorporation into hemoproteins. Worms absorb heme as a nutrient in the gut via the apical intestinal surface. The heme is either transported directly via membrane-bound transporters (HRG-1) and hemochaperones or may be transported via intracellular vesicles. Worms must also have an intercellular heme transport system to mobilize heme from the twenty intestinal cells to other cell types including neurons, muscles, and developing embryos.
Paper: Trafficking of Heme and Porphyrins in Metazoa. Scott Severance, et al. Chem Rev. ;109(10):4596-4616. PMC2769250, F6
Pathway figure: Trafficking of Heme and Porphyrins in Metazoa
